MNXR185949: 2-acylglycerol-3-phosphate O-acyltransferase

Reaction: L-PHOSPHATIDATE (MNXM1107832) + CoA (MNXM727276) = 2-Acyl-sn-glycerol-3-phosphates (MNXM478412) + ACYL-COA (MNXM491059)
Not balanced or not checked.
Compounds:
- L-PHOSPHATIDATE (MNXM1107832; seedM:cpd27368), C5H5O8P*2, charge -2, SMILES [*]C(=O)OC[C@H](COP(=O)([O-])[O-])OC([*])=O
- CoA (MNXM727276; chebi:57287), C21H32N7O16P3S, charge -4, SMILES CC(C)(COP(=O)([O-])OP(=O)([O-])OC[C@H]1O[C@@H](N2C=NC3=C2N=CN=C3N)[C@H](O)[C@@H]1OP(=O)([O-])[O-])[C@@H](O)C(=O)NCCC(=O)NCCS
- 2-Acyl-sn-glycerol-3-phosphates (MNXM478412; seedM:cpd21855), C4H6O7P*, charge -2, SMILES [*]C(=O)O[C@H](CO)COP(=O)([O-])[O-]
- ACYL-COA (MNXM491059; seedM:cpd22234), C22H31N7O17P3S*, charge -4, SMILES [*]C(=O)SCCNC(=O)CCNC(=O)[C@H](O)C(C)(C)COP(=O)([O-])OP(=O)([O-])OC[C@H]1O[C@@H](N2C=NC3=C(N)N=CN=C32)[C@H](O)[C@@H]1OP(=O)([O-])[O-]
EC numbers: 2.3.1.52 (2-acylglycerol-3-phosphate O-acyltransferase)

The same reaction in each source database:
- ModelSEED rxn44808: 2-Acyl-sn-glycerol-3-phosphates + ACYL-COA = CoA + L-PHOSPHATIDATE
